Relations of Homo sapiens ETNPPL in Recon X, through Pathway Commons
The pairs below are inferred automatically from reactions and complexes. Any citations are for those, not for the pair itself.

ETNPPL catalyses a step that follows the step catalysed by ALDH4A1 [PMID 454616, 2088925, 9038835, 9783918, 15240345, 15663181]; CTPS1 [PMID 1296212, 3003500, 4762917, 4797019, 4822504, 5059882 and 4 more]; CTPS2 [PMID 1296212, 3003500, 4762917, 4797019, 4822504, 5059882 and 4 more]; NAGS [PMID 9038835, 9783918, 12459178, 12594532, 15240345].
ETNPPL catalyses a step that precedes the step catalysed by ALAS1 [PMID 2263504, 9038835, 9783918, 15240345]; ALAS2 [PMID 2263504, 9038835, 9783918, 15240345]; ALDH4A1 [PMID 454616, 2088925, 9038835, 9783918, 15240345, 15663181]; AMT [PMID 9038835, 9783918, 15240345, 15355973]; CTPS1 [PMID 1296212, 3003500, 4762917, 4797019, 4822504, 5059882 and 4 more]; CTPS2 [PMID 1296212, 3003500, 4762917, 4797019, 4822504, 5059882 and 4 more]; DLD [PMID 9038835, 9783918, 12372595, 15240345, 15355973, 16436377]; ENTPD1 [PMID 7592562, 9038835, 9783918, 15240345]; ENTPD3 [PMID 7592562, 9038835, 9783918, 15240345]; ENTPD8 [PMID 7592562, 9038835, 9783918, 15240345]; GCAT [PMID 2263504, 9038835, 9783918, 10712613, 15240345]; GCSH [PMID 9038835, 9783918, 15240345, 15355973]; GLDC [PMID 9038835, 9783918, 15240345, 15355973]; GLYAT [PMID 657530, 3707752, 9038835, 9783918, 10079066, 10903396 and 2 more]; LDHA [PMID 9038835, 9783918, 9927705, 15240345, 15987839]; PC [PMID 6548474, 9038835, 9783918, 15240345]; PDHA1 [PMID 9038835, 9783918, 12372595, 15240345, 16436377]; PDHA2 [PMID 9038835, 9783918, 12372595, 15240345, 16436377]; PDHB [PMID 9038835, 9783918, 12372595, 15240345, 16436377]; PDHX [PMID 9038835, 9783918, 12372595, 15240345, 16436377]; SHMT2 [PMID 8505317, 8611185, 9038835, 9783918, 15240345].
ETNPPL controls consumption of L-alanine [PMID 9038835, 9783918, 15240345]; glyoxylate [PMID 9038835, 9783918, 15240345].
ETNPPL controls production of glycine [PMID 9038835, 9783918, 15240345]; pyruvate [PMID 9038835, 9783918, 15240345].